Pathway figure: Sulfur mustard exposure to eyes induces a complex network of signaling pathways in the cornea and contributes to inflammation, oxidative stress, fibrosis, neovascularization, and repair
Paper: Current progress in research on ocular injury caused by exposure to vesicants. Marina Gorbatyuk, et al. Prog Retin Eye Res. 2025 Nov;109(NA). PMC12724435, F8
Possible Homo sapiens genes, matched automatically to the figure's text: TNF, IL6, MTOR, HIF1A, PTEN

Caption: Sulfur mustard exposure to eyes induces a complex network of signaling pathways in the cornea and contributes to inflammation, oxidative stress, fibrosis, neovascularization, and repair. Key pathways include NF-κB activation, which promotes inflammation through increased expression of proinflammatory cytokines such as TNF-α, IL-1β, and IL-6; and NRF2 downregulation, which leads to the accumulation of reactive oxygen species, contributing to oxidative stress. The TGF-β/Smad signaling pathway is activated, driving fibrotic remodeling and stromal scarring via markers such as TGF-β1 and Smad2/3. Concurrently, VEGF overexpression facilitates neovascularization through the upregulation of VEGF and HIF-1α. Also, PI3K/Akt/mTOR signaling is involved in promoting cell survival and tissue repair by regulating downstream molecules including Akt, mTOR, and PTEN
